Organism: Streptococcus pneumoniae (strain P1031)

Sub-pathway: L-lactaldehyde and glycerone phosphate from L-fucose
Step 1 of 3: L-fucose isomerase, gene fucI (SPP_2209), UniProt C1CND0, EC 5.3.1.25
  L-fucose = L-fuculose [RHEA:17233]
  Cofactors: Mn(2+)
  Location: Cytoplasm
  Function: Converts the aldose L-fucose into the corresponding ketose L-fuculose.
  Evidence for the pathway: by sequence model

Pathway: L-fucose degradation (carbohydrate degradation) in Streptococcus pneumoniae (strain P1031).
